Regulon: SgaR regulon
Organism: Bifidobacterium bifidum NCIMB 41171
Source: RegPrecise 3
Regulator type: Transcription factor
Size: 5 genes in 2 operons
Method: comparative genomics reconstruction; positions are relative to the first gene's start codon
Biological process: L-xylulose utilization
Effector: L-xylulose
Regulator family: SorC
Regulator locus tag: BbifN4_010100001332
Regulog: SgaR - Bifidobacteriaceae

Regulated operons:
Operon gatC-lyxK-sgaU-sgaE/araD
  Site: CGATGAACATGTGTTCATCG at -167 (score 6.1)
  gatC (BbifN4_010100001337): putative L-xylulose permease, PTS system IIC component
  lyxK (BbifN4_010100001342): L-xylulose kinase (EC 2.7.1.-)
  sgaU (BbifN4_010100001347): L-xylulose 5-phosphate 3-epimerase (EC 5.1.3.-)
  sgaE/araD (BbifN4_010100001352): L-ribulose-5-phosphate 4-epimerase (EC 5.1.3.4)
Operon sgaR
  Site: CGATGAACACATGTTCATCG at -201 (score 6.1)
  sgaR (BbifN4_010100001332): Putative transcriptional regulator of L-ascorbate utilization, SorC family
